Data on one enzyme class from the literature (BRENDA)
Reaction: S-adenosyl-L-methionine + 3,3'-di-O-methyl-4alpha-mannobiose = S-adenosyl-L-homocysteine + 1,3,3'-tri-O-methyl-4alpha-mannobiose

Natural substrates and products:
- S-adenosyl-L-methionine + 3,3'-di-O-methyl-4alpha-mannobiose -> S-adenosyl-L-homocysteine + 1,3,3'-tri-O-methyl-4alpha-mannobiose; Mycolicibacterium hassiacum, Mycolicibacterium hassiacum DSM 44199 [Ripoll-Rozada 2019]

Substrates and products:
- the enzyme is inactive against mannose, the unmethylated dimannoside alpha-1,4-mannobiose, or 3-O-methylmannose; Mycolicibacterium hassiacum, Mycolicibacterium hassiacum DSM 44199 [Ripoll-Rozada 2019]
- S-adenosyl-L-methionine + 3,3'-di-O-methyl-4alpha-mannobiose -> S-adenosyl-L-homocysteine + 1,3,3'-tri-O-methyl-4alpha-mannobiose (specific substrate); Mycolicibacterium hassiacum, Mycolicibacterium hassiacum DSM 44199 [Ripoll-Rozada 2019]

Metals and ions:
- Mg2+ (required, 10 mM used in assay conditions); Mycolicibacterium hassiacum [Ripoll-Rozada 2019]

Inhibitors (-):
- EDTA (the recombinant enzyme is inactivated by 10 mM EDTA); Mycolicibacterium hassiacum [Ripoll-Rozada 2019]

KM:
- 0.055 mM for S-adenosyl-L-methionine (at pH 7.5 and 37°C); Mycolicibacterium hassiacum [Ripoll-Rozada 2019]
- 0.25 mM for 3,3'-di-O-methyl-4alpha-mannobiose (wild type enzyme, at pH 7.5 and 37°C); Mycolicibacterium hassiacum [Ripoll-Rozada 2019]
- 0.69 mM for 3,3'-di-O-methyl-4alpha-mannobiose (mutant enzyme E78A, at pH 7.5 and 37°C); Mycolicibacterium hassiacum [Ripoll-Rozada 2019]
- 0.78 mM for 3,3'-di-O-methyl-4alpha-mannobiose (mutant enzyme H79A, at pH 7.5 and 37°C); Mycolicibacterium hassiacum [Ripoll-Rozada 2019]

kcat:
- 0.000033 s-1 for 3,3'-di-O-methyl-4alpha-mannobiose (mutant enzyme E78A, at pH 7.5 and 37°C); Mycolicibacterium hassiacum [Ripoll-Rozada 2019]
- 0.000033 s-1 for 3,3'-di-O-methyl-4alpha-mannobiose (mutant enzyme H79A, at pH 7.5 and 37°C); Mycolicibacterium hassiacum [Ripoll-Rozada 2019]
- 0.00062 s-1 for 3,3'-di-O-methyl-4alpha-mannobiose (wild type enzyme, at pH 7.5 and 37°C); Mycolicibacterium hassiacum [Ripoll-Rozada 2019]

kcat/KM:
- 0.00005 mM-1 s-1 for 3,3'-di-O-methyl-4alpha-mannobiose (mutant enzyme E78A, at pH 7.5 and 37°C); Mycolicibacterium hassiacum [Ripoll-Rozada 2019]
- 0.00005 mM-1 s-1 for 3,3'-di-O-methyl-4alpha-mannobiose (mutant enzyme H79A, at pH 7.5 and 37°C); Mycolicibacterium hassiacum [Ripoll-Rozada 2019]
- 0.0025 mM-1 s-1 for 3,3'-di-O-methyl-4alpha-mannobiose (wild type enzyme, at pH 7.5 and 37°C); Mycolicibacterium hassiacum [Ripoll-Rozada 2019]

Variants:
- E78A (the mutant shows about 10% activity compared to the wild type enzyme); Mycolicibacterium hassiacum [Ripoll-Rozada 2019]
- H144A (inactive); Mycolicibacterium hassiacum [Ripoll-Rozada 2019]
- H79A (the mutant shows about 13% activity compared to the wild type enzyme); Mycolicibacterium hassiacum [Ripoll-Rozada 2019]

pH optimum:
- 7.5; Mycolicibacterium hassiacum [Ripoll-Rozada 2019]

pH range:
- 6.5-9.5 (the enzyme is active between pH 6.5 and 9.5); Mycolicibacterium hassiacum [Ripoll-Rozada 2019]

Temperature optimum:
- 50-55 °C; Mycolicibacterium hassiacum [Ripoll-Rozada 2019]

Crystal structure:
- in complex with S-adenosyl-L-homocysteine, sitting drop vapor diffusion method, using 0.1 M Tris-HCl pH 8.5, 0.2 M MgCl2, 20% (w/v) PEG 8000 or 0.1 M MES pH 6.5, and 1.6 M MgSO4; Mycolicibacterium hassiacum [Ripoll-Rozada 2019]

Cloning:
- expressed as His-tagged recombinant protein in Escherichia coli BL21(DE3) cells; Mycolicibacterium hassiacum [Ripoll-Rozada 2019]

Purification:
- HisTrap column chromatography; Mycolicibacterium hassiacum [Ripoll-Rozada 2019]

Enzyme: EC 2.1.1.365: MMP 1-O-methyltransferase.
Class: Transferases > Transferring one-carbon groups > Methyltransferases
Synonyms: 3-O-methylmannose polysaccharide 1-O-methyltransferase, MET1, S-adenosyl-L-methionine-dependent sugar 1-O-methyltransferase
Protein:
- meT1 (K5B7F3); Mycolicibacterium hassiacum, Mycolicibacterium hassiacum DSM 44199 [Ripoll-Rozada 2019]
Names used:
- MET1; Mycolicibacterium hassiacum [Ripoll-Rozada 2019]
- S-adenosyl-L-methionine-dependent sugar 1-O-methyltransferase; Mycolicibacterium hassiacum [Ripoll-Rozada 2019]

References:
[Ripoll-Rozada 2019] Ripoll-Rozada, J.; Costa, M.; Manso, J.A.; Maranha, A.; Miranda, V.; Sequeira, A.; Ventura, M.R.; Macedo-Ribeiro, S.; Pereira, P.J.B.; Empadinhas, N. Biosynthesis of mycobacterial methylmannose polysaccharides requires a unique 1-O-methyltransferase specific for 3-O-methylated mannosides (2019), Proc. Natl. Acad. Sci. USA, 116, 835-844 .